SFTPC (Homo sapiens): relations recorded in Comparative Toxicogenomics Database
Gene-to-gene relations here were derived automatically, often by joining two papers through a shared chemical. They need not mean that one gene acts on the other.

SFTPC changes the state of CASP3; CTSD; EIF2S1.
SFTPC controls expression of ADAM17; ATF6; XBP1.
SFTPC has its expression controlled by BMP4 [PMID 35267148]; FGF10 [PMID 35267148]; FGF7 [PMID 35267148].
SFTPC is affected by 3-isobutyl-1-methyl-7H-xanthine [PMID 16997883]; 4-phenylbutyric acid [PMID 27638906]; 8-Br-cAMP [PMID 16997883]; CHIR 99021 [PMID 35267148]; Resveratrol [PMID 23557933]; all-trans-retinoic acid [PMID 35267148]; benzo[a]pyrene [PMID 27901495]; colforsin daropate hydrochloride [PMID 2539393]; cortisol [PMID 2539393]; dexamethasone [PMID 2539393, 16997883]; fonofos [PMID 22847954]; methylmercury compound [PMID 20153410]; parathion [PMID 22847954]; poly(ethylene glycol) [PMID 24888373]; silicon dioxide [PMID 25895662]; terbufos [PMID 22847954]; testosterone [PMID 33359661]; valproic acid [PMID 29154799].